Relations of Homo sapiens CTSLP6 in Comparative Toxicogenomics Database, through Pathway Commons

CTSLP6 is affected by copper(II) sulfate [PMID 19549813].